Fos (MGI:MGI:95574)
GO-CAM causal activity model. Organism: Mus musculus.

Annotated activities:
- Fos has DNA binding [direct assay: PMID 12486129]
- Fos has DNA-binding transcription factor activity [direct assay: PMID 12220541]
- Fos has RNA polymerase II cis-regulatory region sequence-specific DNA binding [direct assay: PMID 23980096]
- Fos has chromatin binding; input Ankrd2; occurs in diaphragm [direct assay: PMID 20442316]
- Fos acts causally upstream of or within nervous system development [mutant phenotype: PMID 11925568]
- Fos acts causally upstream of or within skeletal muscle cell differentiation [mutant phenotype: PMID 22147266]
- Fos acts causally upstream of or within regulation of gene expression [mutant phenotype: PMID 22284419]
- Fos acts causally upstream of or within positive regulation of osteoclast differentiation [direct assay: PMID 23395171]
- Fos acts causally upstream of or within cellular response to stimulus (occurs in fibroblast; input Fosl1) [mutant phenotype: PMID 9294610]
- Fos acts causally upstream of or within response to muscle stretch (occurs in diaphragm) [direct assay: PMID 20442316]
- Fos acts causally upstream of or within response to xenobiotic stimulus (occurs in embryo) [direct assay: PMID 9098922]
- Fos acts causally upstream of or within regulation of DNA-templated transcription [direct assay: PMID 12220541]
- Fos acts causally upstream of or within cellular response to calcium ion (occurs in keratinocyte; occurs in epidermis) [direct assay: PMID 19365557]
- Fos acts causally upstream of or within positive regulation of transcription by RNA polymerase II (input Fosl1) [mutant phenotype: PMID 9294610]
- Fos has protein binding; input Pias3 [physical interaction: PMID 17442941]
Other statements:
- Fos (located in nucleus (part of arcuate nucleus)) [direct assay: PMID 7595148]
- Fos (located in nucleus) [direct assay: PMID 11747369]
- Fos (part of transcription regulator complex) [direct assay: PMID 12943993]